PPP1R12A (Homo sapiens): relations recorded in PhosphoSitePlus

PPP1R12A has its phosphorylation controlled by NUAK1 [PMID 18088087, 18212344, 18669648, 18707149, 19351860, 19362540 and 38 more]; PRKCQ [PMID 12563012, 14709404, 15226371, 15665049, 15665056, 16038801 and 20 more]; RAF1 [PMID 11384979, 11719507, 11739394, 11976330, 12563012, 12919947 and 55 more]; ROCK1 [PMID 8662509, 9354661, 10579722, 10926869, 11331307, 11384979 and 72 more]; ROCK2 [PMID 8662509, 9354661, 10579722, 11331307, 11384979, 11719507 and 61 more].
PPP1R12A has its state changed by NUAK1 [PMID 18088087, 18212344, 18669648, 18707149, 19351860, 19362540 and 38 more].